Reaction: beta-D-fructose (MNXM1364098) [side 1] = beta-D-fructose (MNXM1364098) [side 2]
Mass and charge balanced. Transport between compartments.
Compounds:
- beta-D-fructose (MNXM1364098; chebi:28645), C6H12O6, charge 0, SMILES OC[C@H]1O[C@](O)(CO)[C@@H](O)[C@@H]1O

The same reaction in each source database:
- BiGG: D-Fructose [model boundary] = D-Fructose [extracellular]
- BiGG: D-Fructose [cytosol] = D-Fructose [extracellular]
- BiGG: D-Fructose [periplasm] = D-Fructose [extracellular]
- SABIO-RK: Fructose [inside] <=> Fructose [outside]
- ModelSEED: beta-D-Fructose [outside] = beta-D-Fructose [inside]
- ModelSEED: beta-D-Fructose [inside] = beta-D-Fructose [outside]
- VMH: D-Fructose [extracellular] => D-Fructose [cytosol]
- VMH: D-Fructose [extracellular] => D-Fructose [periplasm]
- VMH: III3Fuc-nLc6Cer [extracellular] => III3Fuc-nLc6Cer [cytosol]
- VMH: III3Fuc-nLc6Cer [Golgi] => III3Fuc-nLc6Cer [cytosol]

Names: D-Fructose exchange; D-fructose transport in via uniport; D-fructose transport via diffusion (extracellular to periplasm); RXN0-1683.ce.maizeexp.BETA-D-FRUCTOSE_BETA-D-FRUCTOSE; TRANS-RXNBWI-115506.cd.maizeexp.BETA-D-FRUCTOSE_BETA-D-FRUCTOSE

Source identifiers: BiGG EX_fru_e, BiGG FRUt1r, BiGG FRUtex, SABIO-RK 14312, ModelSEED rxn28572, ModelSEED rxn38735, VMH FRUt1r, VMH FRUtex, VMH FUC13GALACGLCGAL14ACGLCGALGLUSIDEte, VMH FUC13GALACGLCGAL14ACGLCGALGLUSIDEtg
MetaNetX MNXR192550
